Riboflavin biosynthesis in Shewanella amazonensis (strain ATCC BAA-1098 / SB2B)

Class: Cofactor biosynthesis

Sub-pathway: 5-amino-6-(D-ribitylamino)uracil from GTP
Step 1 of 4: GTP cyclohydrolase-2, gene ribA (Sama_1277), UniProt A1S528, EC 3.5.4.25
  GTP + 4 H2O = 2,5-diamino-6-hydroxy-4-(5-phosphoribosylamino)-pyrimidine + formate + 2 phosphate + 3 H(+) [RHEA:23704]
  Cofactors: Zn(2+)
  Function: Catalyzes the conversion of GTP to 2,5-diamino-6-ribosylamino-4(3H)-pyrimidinone 5'-phosphate (DARP), formate and pyrophosphate.
  Evidence for the pathway: by sequence model

Sub-pathway: riboflavin from 2-hydroxy-3-oxobutyl phosphate and 5-amino-6-(D-ribitylamino)uracil
Step 1 of 2: 6,7-dimethyl-8-ribityllumazine synthase, gene ribH (Sama_1019), UniProt A1S4C0, EC 2.5.1.78
  (2S)-2-hydroxy-3-oxobutyl phosphate + 5-amino-6-(D-ribitylamino)uracil = 6,7-dimethyl-8-(1-D-ribityl)lumazine + phosphate + 2 H2O + H(+) [RHEA:26152]
  Evidence for the pathway: by sequence model
